Measured equilibrium constants and enthalpies of enzyme-catalysed reactions
1--D-galactosyl-myo-inositol(aq) + raffinose(aq) = myo-inositol(aq) + stachyose(aq)
  Lehle L.; Tanner W.; Methods Enzymol.; 38 522 (1972). Buffer: phosphate (0.5 mol dm-3).
  - K' 4, T 298.15 K, pH 6.5, rating C
1--D-galactosyl-myo-inositol(aq) + raffinose(aq) = myo-inositol(aq) + stachyose(aq)
  Tanner W.; Kandler O.; Eur. J. Biochem.; 4 233 (1968). Method: paper chromatography and radioactivity. Buffer: phosphate (0.1 mol dm-3).
  - K' 4, T 305.15 K, pH 7, rating C

Thermodynamics of the reactions of galactinol-raffinose galactosyltransferase (EC 2.4.1.67), NIST TECRDB.